novel plant SNARE
KEGG ortholog K08494
Symbol: NSPN

## Functional classification
* KEGG Orthology (KO) > Brite Hierarchies > Protein families: genetic information processing > Membrane trafficking
* Membrane trafficking > SNARE > SNAP-25[N] (Qb) > NPSN

## Genes in model organisms
* Arabidopsis thaliana (thale cress): NPSN12, NPSN11, NPSN13
* Oryza sativa japonica (Japanese rice): 4332931, 4344040, 9267986

## References
* Zheng H et al. NPSN11 is a cell plate-associated SNARE protein that interacts with the syntaxin KNOLLE. Plant Physiol 129:530-9 (2002) doi:10.1104/pp.003970
